iUMNK88_1353: Methylglyoxal Metabolism
Organism: Escherichia coli UMNK88
9 reactions and 8 genes.

- Aminoacetone + H2O + O2 -> Hydrogen peroxide + Methylglyoxal + Ammonium in the cytosol. Aminoacetone:oxygen oxidoreductase(deaminating)(flavin-containing) (EC 1.4.3.4, 1.4.3.21, 1.4.3.6), no gene assigned.
- H+ + Methylglyoxal + Nicotinamide adenine dinucleotide phosphate - reduced -> Acetol cytosol + Nicotinamide adenine dinucleotide phosphate in the cytosol. Aldose reductase (methylglyoxal) (EC 1.1.1.-), encoded by UMNK88_3767 or UMNK88_215 or UMNK88_2246 or UMNK88_3757.
- H2O + Methylglyoxal -> H+ + D-Lactate in the cytosol. Glyoxalase III (EC 4.2.1.130), no gene assigned.
- H+ + Methylglyoxal + Nicotinamide adenine dinucleotide - reduced -> D-Lactaldehyde + Nicotinamide adenine dinucleotide in the cytosol. D-Lactaldehyde:NAD+ 1-oxidoreductase (EC 1.1.1.79, 1.1.1.78), encoded by UMNK88_4784.
- H+ + D-Lactaldehyde + Nicotinamide adenine dinucleotide - reduced <-> (R)-Propane-1,2-diol + Nicotinamide adenine dinucleotide in the cytosol. Lacaldehyde reductase (R-propane-1,2-diol forming) (EC 1.1.1.77), no gene assigned.
- H+ + Methylglyoxal + Nicotinamide adenine dinucleotide phosphate - reduced -> L-Lactaldehyde + Nicotinamide adenine dinucleotide phosphate in the cytosol. L-Lactaldehyde:NADP+ 1-oxidoreductase (EC 1.1.1.283, 1.2.1.49), no gene assigned.
- Reduced glutathione + Methylglyoxal -> (R)-S-Lactoylglutathione in the cytosol. Lactoylglutathione lyase (EC 4.4.1.5), encoded by gloA.
- H2O + (R)-S-Lactoylglutathione -> Reduced glutathione + H+ + D-Lactate in the cytosol. Hydroxyacylglutathione hydrolase (EC 3.1.2.6), encoded by gloB.
- Dihydroxyacetone phosphate -> Methylglyoxal + Phosphate in the cytosol. Methylglyoxal synthase (EC 4.2.3.3), encoded by mgsA.